Integrated proteomics and phosphoproteomics revealed druggable kinases in neoadjuvant chemotherapy resistant tongue cancer
Integrated proteomics and phosphoproteomics revealed druggable kinases in neoadjuvant chemotherapy resistant tongue cancer. Irene A. George, et al. Front Cell Dev Biol. 2022;10:957983. PMC9651967, F7

Data-driven model of NACT resistance in tongue cancer patients. Pathway analysis revealed the enrichment of Rho-GTPase signalling pathway in NACT resistant patients. Dysregulated proteins, differentially phosphorylated kinases and proteins involved in Rho-GTPase pathway is highlighted in the schematic diagram.

Text mining of the figure suggests these Homo sapiens genes: CDC42, AKT1, ANK1, PRKCZ, TRIP10, KTN1, EIF5B, DDX6, PAK1, MYO9B, ARHGEF12, RHOA, KRT10, PKP3, KRT1, RASAL2, PRKCE, MAPK3, MAPK1, STK24, MARK2, FOXO3, RAC1, MAPK7, RASGRF2, SGK1, DOCK2, MAP7
